Type: protein
Organism: Homo sapiens

Curated causal relations that act on it:
Ub:E2 (complex: E2 conjugating enzyme, Ubiquitin) up-regulates the activity of [this protein] by ubiquitination.
  Evidence (PMID 34199813; Homo sapiens): The ubiquitination process is mediated sequentially by three classes of enzymes consisting of a Ub-activating enzyme E1, a Ub-conjugating enzyme E2, and a Ub ligase E3. Ub is first activated by E1 in an adenosine 5′-triphosphate (ATP)-dependent manner t

Regulated entity: RNF133
Identifier: Q8WVZ7
Protein name: E3 ubiquitin-protein ligase RNF133